Possible Homo sapiens genes, matched automatically to the figure's text: LDHA, GPI, ALDOA, GAPDH, PGK1, GLO1, HAGH, LDHD, PARK7, DLD, DLAT, PDHX, ME1, CS, FH, DLST, OGDH

Caption: Significant fold change in proteins (P<0.05) is marked with a double asterisk (**). Fold change is represented by bubble size and an increase in the abundance of an enzyme in the low CH4 group shown by a green bubble, whereas increase in the abundance of an enzyme in the high CH4 group shown by red bubble. Abbreviations of protein names: HK; hexokinase, GPI; glucose-6-phosphate isomerase, PFK; phosphofructokinase-1, ALDOA; fructose-bisphosphate aldolase, GAPDH; glyceraldehyde-3-phosphate dehydrogenase, PGK1; phosphoglycerate kinase, PGM; phosphoglycerate mutase, ENO1; enolase 1, PK; pyruvate kinase, LDHA; L-lactate dehydrogenase LDHD; D-lactate dehydrogenase, TPI1; triosephosphate isomerase, PCK2; pyruvate carboxykinase -2, P; phosphate. For enzymes involved in the TCA pathway and associated pyruvate or malate cycling. Abbreviations are DLAT; acetyltransferase, DLD; dihydrolipoyl dehydrogenase, PDHX; dihydrolipoamide acetyltransferase, CS; citrate synthase, ACO; aconitase, IDH; isocitrate dehydrogenase, OGDH; oxoglutarate dehydrogenase, DLST; Dihydrolipoamide S-succinyltransferase, FH; fumarate hydratase, MDH; malate dehydrogenase, ME1; malic acid enzyme, PCK2; pyruvate carboxykinase -2. ALAT; alanine aminotransferase; PAG; phosphate-activated glutaminase.
Paper: Quantification of cytosol and membrane proteins in rumen epithelium of sheep with low or high CH4 emission phenotype. J. J. Bond, et al. PLoS One. 2022;17(10):e0273184. PMC9578583, F3
Pathway figure: Diagram representing the enzymes involved in the 11 steps of the glycolytic and methylglyoxal pathway and tricarboxylic cycle found in the rumen epithelium of sheep
